Zfp980 (MGI:MGI:3712454)
GO-CAM causal activity model. Organism: Mus musculus.

Annotated activities:
- Zfp980 acts causally upstream of or within hematopoietic progenitor cell differentiation [mutant phenotype: PMID 24029230]